# hexadecenoyl-[acyl-carrier protein] hydrolase
KEGG reaction R08162

[Equation]
Hexadecenoyl-[acyl-carrier protein] + H2O <=> Acyl-carrier protein + (9Z)-Hexadecenoic acid

[Compounds]
- H2O (C00001, H2O)
- Acyl-carrier protein (C00229, HSR)
- (9Z)-Hexadecenoic acid (C08362, C16H30O2)
- Hexadecenoyl-[acyl-carrier protein] (C16520, C16H29OSR)

[Substrate-product pairs]
- (9Z)-Hexadecenoic acid / Hexadecenoyl-[acyl-carrier protein] (RC00014)
- Acyl-carrier protein / Hexadecenoyl-[acyl-carrier protein] (RC00039)

[Pathways]
- Fatty acid biosynthesis (map00061)
- Metabolic pathways (map01100)

[Enzymes]
- oleoyl-[acyl-carrier-protein] hydrolase (EC 3.1.2.14)

[Orthologs]
- fatty acyl-ACP thioesterase A (FATA, K10782): Arabidopsis FaTA, AT4G13050
